Molybdopterin biosynthesis in Staphylococcus aureus (strain MW2)

Class: Cofactor biosynthesis

Member: GTP 3',8-cyclase, gene moaA (MW2186), UniProt P65389, EC 4.1.99.22
  GTP + AH2 + S-adenosyl-L-methionine = (8S)-3',8-cyclo-7,8-dihydroguanosine 5'-triphosphate + 5'-deoxyadenosine + L-methionine + A + H(+) [RHEA:49576]
  Cofactors: [4Fe-4S] cluster
  Evidence for the pathway: by sequence model
Member: Molybdenum cofactor biosynthesis protein B, gene moaB (MW2193), UniProt Q8NV99
  Function: May be involved in the biosynthesis of molybdopterin.
Member: Cyclic pyranopterin monophosphate synthase, gene moaC (MW2192), UniProt Q8NVA0, EC 4.6.1.17
  (8S)-3',8-cyclo-7,8-dihydroguanosine 5'-triphosphate = cyclic pyranopterin phosphate + diphosphate [RHEA:49580]
  Evidence for the pathway: by sequence model
Member: Molybdopterin synthase catalytic subunit, gene moaE (MW2189), UniProt Q8NVA3, EC 2.8.1.12
  2 [molybdopterin-synthase sulfur-carrier protein]-C-terminal-Gly-aminoethanethioate + cyclic pyranopterin phosphate + H2O = molybdopterin + 2 [molybdopterin-synthase sulfur-carrier protein]-C-terminal Gly-Gly + 2 H(+) [RHEA:26333]
  Function: Converts molybdopterin precursor Z into molybdopterin. This requires the incorporation of two sulfur atoms into precursor Z to generate a dithiolene group. The sulfur is provided by MoaD (By similarity).
Member: Molybdopterin molybdenumtransferase, gene moeA (MW2191), UniProt Q8NVA1, EC 2.10.1.1
  adenylyl-molybdopterin + molybdate = Mo-molybdopterin + AMP + H(+) [RHEA:35047]
  Cofactors: Mg(2+)
  Function: Catalyzes the insertion of molybdate into adenylated molybdopterin with the concomitant release of AMP.
